Relations of Homo sapiens SNORD138 in Comparative Toxicogenomics Database, through Pathway Commons

SNORD138 is affected by chenodeoxycholic acid [PMID 27174168]; chromium(6+) [PMID 35101437]; hydrogen peroxide [PMID 26339600]; sodium arsenite [PMID 28972549].